Organism: Homo sapiens

Complexes listed under this subunit:
1. [this subunit] x2, PTPN22 [PDB; PDB:7aam]
2. [this subunit] x2 [PDB; PDB:7aal, PDB:7aan]
3. Rvs161p/Rvs167p complex: [this subunit], BIN3, BIN2 [Compleat; PMID 11096097]

Subunit: PSTPIP1